microRNA: hsa-miR-504-5p
Species: Homo sapiens
Database: DIANA-TarBase

Experimentally supported targets (2):
- MCIDAS (multiciliate differentiation and DNA synthesis associated cell cycle protein)
- PDLIM1 (PDZ and LIM domain 1)
